Kir6.2
Class: voltage-gated ion channel
Family: Inwardly rectifying potassium channels (KIR)
Genes: human KCNJ11; mouse Kcnj11; rat Kcnj11

Ligands:
1. Approved drug: diazoxide (activator, agonist, non-selective; pEC50 4.2; mouse; PMID 7502040)
2. Approved drug: diazoxide (activator, agonist, non-selective; rat; PMID 8798681)
3. Approved drug: minoxidil (activator, non-selective; human)
4. Approved drug: nicorandil (activator, non-selective; human)
5. Approved drug: pinacidil (activator, agonist; mouse; PMID 8630239)
6. Approved drug: pinacidil (activator, agonist; rat; PMID 8798681)
7. Approved drug: glibenclamide (channel blocker, antagonist; pIC50 5.7; mouse; PMID 7502040, 8630239)
8. Approved drug: glibenclamide (channel blocker, antagonist; rat; PMID 8798681)
9. Approved drug: tolbutamide (channel blocker, antagonist; rat; PMID 8798681)
10. Approved drug: tolbutamide (channel blocker, antagonist; pIC50 4.5; mouse; PMID 7502040)
11. Approved drug: glibenclamide (inhibitor, non-selective; human)
12. Approved drug: tolbutamide (inhibitor, non-selective; human)
13. cromakalim (activator, agonist, non-selective; mouse; PMID 8630239)
14. ATP (gating inhibitor, antagonist; mouse; PMID 7502040, 8630239)